Regulon: LexA regulon
Species: Clostridium tetani E88
Database: RegPrecise 3
Biological process: SOS response
Effector: DNA damage
Regulator family: LexA
Regulator locus tag: CTC01298
Regulog: LexA - Clostridia-1
Regulator type: Transcription factor
Regulation mode: repressor
Size: 2 genes in 2 operons
Method: comparative genomics reconstruction; positions are relative to the first gene's start codon

Regulated operons:
Operon recA
  Site: TAGAACAGATGTTCGA at -54 (score 5)
  recA (CTC01289): Recombination protein A
Operon lexA
  Site: TAGAACATAAGTTTGA at -80 (score 4.9)
  lexA (CTC01298): SOS-response repressor and protease LexA (EC 3.4.21.88)
